Enzyme: UDP-N-acetylglucosamine 2-epimerase (hydrolysing)
EC 3.2.1.183
Class: Hydrolases > Glycosylases > Glycosidases, i.e. enzymes that hydrolyse O- and S-glycosyl compounds
Systematic name: UDP-N-acetyl-alpha-D-glucosamine hydrolase (2-epimerising)
Also called: UDP-N-acetylglucosamine 2-epimerase (ambiguous); GNE (gene name); siaA (gene name); neuC (gene name)

Reaction
UDP-N-acetyl-alpha-D-glucosamine + H2O = N-acetyl-D-mannosamine + UDP

Reactions in KEGG
UDP-N-acetyl-alpha-D-glucosamine + H2O <=> N-Acetyl-D-mannosamine + UDP (R00414)

Substrates
UDP-N-acetyl-alpha-D-glucosamine; H2O

Products
N-acetyl-D-mannosamine; UDP

Pathways
O-Antigen nucleotide sugar biosynthesis (map00541)
Metabolic pathways (map01100)

Comment
The enzyme is found in mammalian liver, as well as in some pathogenic bacteria including Neisseria meningitidis and Staphylococcus aureus. It catalyses the first step of sialic acid (N-acetylneuraminic acid) biosynthesis. The initial product formed is the alpha anomer, which rapidly mutarotates to a mixture of anomers [2]. The mammalian enzyme is bifunctional and also catalyses EC 2.7.1.60, N-acetylmannosamine kinase. cf. EC 5.1.3.14, UDP-N-acetylglucosamine 2-epimerase (non-hydrolysing).

Orthologs
bifunctional UDP-N-acetylglucosamine 2-epimerase / N-acetylmannosamine kinase (GNE, K12409): human GNE
UDP-N-acetylglucosamine 2-epimerase (hydrolysing) (neuC, nnaA, K24257)
UDP-N-acetylglucosamine 2-epimerase (hydrolysing) (siaA, neuC1, K08068)

History
EC 3.2.1.183 created 2012

References
Stasche R et al. A bifunctional enzyme catalyzes the first two steps in N-acetylneuraminic acid biosynthesis of rat liver. Molecular cloning and functional expression of UDP-N-acetyl-glucosamine 2-epimerase/N-acetylmannosamine kinase. J Biol Chem 272:24319-24 (1997) PMID:9305888
Chou WK et al. Sialic acid biosynthesis: stereochemistry and mechanism of the reaction catalyzed by the mammalian UDP-N-acetylglucosamine 2-epimerase. J Am Chem Soc 125:2455-61 (2003) PMID:12603133
Blume A et al. UDP-N-acetylglucosamine 2-epimerase/N-acetylmannosamine kinase, functionally expressed in and purified from Escherichia coli, yeast, and insect cells. Protein Expr Purif 35:387-96 (2004) PMID:15135418
Murkin AS et al. Identification and mechanism of a bacterial hydrolyzing UDP-N-acetylglucosamine 2-epimerase. Biochemistry 43:14290-8 (2004) PMID:15518580
